sodium arsenite (part 15 of 23)
Mus musculus, Comparative Toxicogenomics Database, MeSH C017947

- [sodium arsenate co-treated with sodium arsenite co-treated with monomethylarsonic acid co-treated with Cacodylic Acid] results in increased expression of TXK mRNA (PMID 34876320)
- [Streptozocin co-treated with sodium arsenite] results in increased expression of TXNIP protein (PMID 39675543)
- [[lead chloride results in increased abundance of Lead] co-treated with [sodium arsenite results in increased abundance of Arsenic]] results in increased expression of UBA1 protein (PMID 32179164)
- Taurodeoxycholic Acid inhibits the reaction [sodium arsenite results in increased expression of UBAP1L mRNA] (PMID 39232337)
- UBC mRNA results in decreased susceptibility to sodium arsenite (PMID 28237703)
- [[lead chloride results in increased abundance of Lead] co-treated with [sodium arsenite results in increased abundance of Arsenic]] results in increased expression of UCHL3 protein (PMID 32179164)
- [methylmercuric chloride co-treated with [sodium arsenite results in increased abundance of Arsenic]] results in increased expression of UCHL3 protein (PMID 32179164)
- [sodium arsenite results in increased abundance of Arsenic] which results in decreased expression of UCP1 mRNA (PMID 32045263)
- [sodium arsenate co-treated with sodium arsenite co-treated with monomethylarsonic acid co-treated with Cacodylic Acid] results in increased expression of UCP2 mRNA (PMID 34876320)
- [sodium arsenate co-treated with sodium arsenite co-treated with monomethylarsonic acid co-treated with Cacodylic Acid] results in increased expression of UGT1A2 mRNA (PMID 34876320)
- [sodium arsenate co-treated with sodium arsenite co-treated with monomethylarsonic acid co-treated with Cacodylic Acid] results in increased expression of UGT1A5 mRNA (PMID 34876320)
- [sodium arsenate co-treated with sodium arsenite co-treated with monomethylarsonic acid co-treated with Cacodylic Acid] results in increased expression of ULBP1 mRNA (PMID 34876320)
- [sodium arsenite results in increased abundance of Arsenic] which results in decreased expression of UQCR10 mRNA (PMID 32045263)
- [sodium arsenite results in increased abundance of Arsenic] which results in decreased phosphorylation of VASP protein (PMID 33481702)
- [sodium arsenate co-treated with sodium arsenite co-treated with monomethylarsonic acid co-treated with Cacodylic Acid] results in increased expression of VCAM1 mRNA (PMID 34876320)
- [sodium arsenite results in increased abundance of Arsenic] which results in increased secretion of VCP protein (PMID 37527016)
- [sodium arsenate co-treated with sodium arsenite co-treated with monomethylarsonic acid co-treated with Cacodylic Acid] results in decreased expression of VEGFA mRNA (PMID 34876320)
- Melatonin inhibits the reaction [sodium arsenite results in increased expression of VIM protein] (PMID 39096306)
- [sodium arsenite results in increased susceptibility to [9,10-Dimethyl-1,2-benzanthracene co-treated with Tetradecanoylphorbol Acetate]] which results in increased expression of VIM protein (PMID 35364107)
- [sodium arsenate co-treated with sodium arsenite co-treated with monomethylarsonic acid co-treated with Cacodylic Acid] results in decreased expression of VMN1R91 mRNA (PMID 34876320)
- [sodium arsenate co-treated with sodium arsenite co-treated with monomethylarsonic acid co-treated with Cacodylic Acid] results in decreased expression of VNN1 mRNA (PMID 34876320)
- [sodium arsenate co-treated with sodium arsenite co-treated with monomethylarsonic acid co-treated with Cacodylic Acid] results in increased expression of VPREB3 mRNA (PMID 34876320)
- [sodium arsenate co-treated with sodium arsenite co-treated with monomethylarsonic acid co-treated with Cacodylic Acid] results in decreased expression of VPS25 mRNA (PMID 34876320)
- [sodium arsenate co-treated with sodium arsenite co-treated with monomethylarsonic acid co-treated with Cacodylic Acid] results in increased expression of WAS mRNA (PMID 34876320)
- [sodium arsenate co-treated with sodium arsenite co-treated with monomethylarsonic acid co-treated with Cacodylic Acid] results in increased expression of WDFY4 mRNA (PMID 34876320)
- [sodium arsenate co-treated with sodium arsenite co-treated with monomethylarsonic acid co-treated with Cacodylic Acid] results in increased expression of WDR31 mRNA (PMID 34876320)
- [sodium arsenate co-treated with sodium arsenite co-treated with monomethylarsonic acid co-treated with Cacodylic Acid] results in decreased expression of WDR54 mRNA (PMID 34876320)
- [sodium arsenite co-treated with Dietary Fats] results in increased expression of WIPI1 mRNA (PMID 30097599)
- [Folic Acid co-treated with sodium arsenite] results in increased methylation of WNT1 mRNA (PMID 22959928)
- [Folic Acid co-treated with sodium arsenite] results in increased methylation of WNT10A mRNA (PMID 22959928)
- [Folic Acid co-treated with sodium arsenite] results in increased methylation of WNT11 mRNA (PMID 22959928)
- [lead acetate results in increased abundance of Lead] inhibits the reaction [[sodium arsenite results in increased abundance of Arsenic] which results in increased expression of WNT11 mRNA] (PMID 38157908)
- [lead acetate results in increased abundance of Lead] inhibits the reaction [[sodium arsenite results in increased abundance of Arsenic] which results in increased expression of WNT11 protein] (PMID 38157908)
- [sodium arsenite results in increased abundance of Arsenic] which results in increased expression of WNT11 mRNA (PMID 38157908)
- [sodium arsenite results in increased abundance of Arsenic] which results in increased expression of WNT11 protein (PMID 38157908)
- [Folic Acid co-treated with sodium arsenite] results in decreased methylation of WNT2B mRNA (PMID 22959928)
- [Folic Acid co-treated with sodium arsenite] results in decreased methylation of WNT3 mRNA (PMID 22959928)
- [Folic Acid co-treated with sodium arsenite] results in increased methylation of WNT3A mRNA (PMID 22959928)
- [Folic Acid co-treated with sodium arsenite] results in decreased methylation of WNT4 mRNA (PMID 22959928)
- [Folic Acid co-treated with sodium arsenite] results in increased methylation of WNT6 mRNA (PMID 22959928)
- [Folic Acid co-treated with sodium arsenite] results in increased methylation of WNT7A mRNA (PMID 22959928)
- [Folic Acid co-treated with sodium arsenite] results in increased methylation of WNT7B mRNA (PMID 22959928)
- [lead acetate results in increased abundance of Lead] inhibits the reaction [[sodium arsenite results in increased abundance of Arsenic] which results in increased expression of WNT8A mRNA] (PMID 38157908)
- [sodium arsenite results in increased abundance of Arsenic] which results in increased expression of WNT8A mRNA (PMID 38157908)
- [Folic Acid co-treated with sodium arsenite] results in increased methylation of WNT9B mRNA (PMID 22959928)
- Acetylcysteine inhibits the reaction [sodium arsenite results in increased expression of XBP1 protein alternative form] (PMID 21911445)
- Glutathione inhibits the reaction [[sodium arsenite results in increased abundance of Arsenic] which results in decreased expression of XIAP protein] (PMID 36689145)
- [sodium arsenite results in increased abundance of Arsenic] which results in decreased expression of XIAP protein (PMID 36689145)
- [sodium arsenate co-treated with sodium arsenite co-treated with monomethylarsonic acid co-treated with Cacodylic Acid] results in decreased expression of XKR8 mRNA (PMID 34876320)
- [sodium arsenate co-treated with sodium arsenite co-treated with monomethylarsonic acid co-treated with Cacodylic Acid] results in increased expression of XLR4C mRNA (PMID 34876320)
- [sodium arsenate co-treated with sodium arsenite co-treated with monomethylarsonic acid co-treated with Cacodylic Acid] results in increased expression of XPNPEP2 mRNA (PMID 34876320)
- [sodium arsenite results in increased abundance of Arsenic] which results in increased secretion of YWHAB protein (PMID 37527016)
- [sodium arsenite results in increased abundance of Arsenic] which results in increased secretion of YWHAH protein (PMID 37527016)
- GSK-2816126 promotes the reaction [sodium arsenite results in increased expression of YY1 mRNA] (PMID 35364107)
- [sodium arsenate co-treated with sodium arsenite co-treated with monomethylarsonic acid co-treated with Cacodylic Acid] results in increased expression of ZAP70 mRNA (PMID 34876320)
- [sodium arsenate co-treated with sodium arsenite co-treated with monomethylarsonic acid co-treated with Cacodylic Acid] results in decreased expression of ZBTB16 mRNA (PMID 34876320)
- [sodium arsenate co-treated with sodium arsenite co-treated with monomethylarsonic acid co-treated with Cacodylic Acid] results in decreased expression of ZBTB40 mRNA (PMID 34876320)
- Taurodeoxycholic Acid inhibits the reaction [sodium arsenite results in increased expression of ZBTB47 mRNA] (PMID 39232337)
- [sodium arsenate co-treated with sodium arsenite co-treated with monomethylarsonic acid co-treated with Cacodylic Acid] results in increased expression of ZC3H6 mRNA (PMID 34876320)
- [sodium arsenate co-treated with sodium arsenite co-treated with monomethylarsonic acid co-treated with Cacodylic Acid] results in increased expression of ZDHHC19 mRNA (PMID 34876320)
- ZFAND2A protein results in decreased susceptibility to sodium arsenite (PMID 11525245)
- [sodium arsenate co-treated with sodium arsenite co-treated with monomethylarsonic acid co-treated with Cacodylic Acid] results in decreased expression of ZFHX2 mRNA (PMID 34876320)
- [sodium arsenate co-treated with sodium arsenite co-treated with monomethylarsonic acid co-treated with Cacodylic Acid] results in increased expression of ZFP433 mRNA (PMID 34876320)
- [sodium arsenate co-treated with sodium arsenite co-treated with monomethylarsonic acid co-treated with Cacodylic Acid] results in increased expression of ZFP503 mRNA (PMID 34876320)
- [sodium arsenate co-treated with sodium arsenite co-treated with monomethylarsonic acid co-treated with Cacodylic Acid] results in decreased expression of ZFP607B mRNA (PMID 34876320)
- [sodium arsenate co-treated with sodium arsenite co-treated with monomethylarsonic acid co-treated with Cacodylic Acid] results in decreased expression of ZFP773 mRNA (PMID 34876320)
- [sodium arsenate co-treated with sodium arsenite co-treated with monomethylarsonic acid co-treated with Cacodylic Acid] results in increased expression of ZFP831 mRNA (PMID 34876320)
- [sodium arsenate co-treated with sodium arsenite co-treated with monomethylarsonic acid co-treated with Cacodylic Acid] results in increased expression of ZFP92 mRNA (PMID 34876320)
- [sodium arsenate co-treated with sodium arsenite co-treated with monomethylarsonic acid co-treated with Cacodylic Acid] results in decreased expression of ZFP950 mRNA (PMID 34876320)
- [sodium arsenate co-treated with sodium arsenite co-treated with monomethylarsonic acid co-treated with Cacodylic Acid] results in increased expression of ZFP993 mRNA (PMID 34876320)
- [sodium arsenate co-treated with sodium arsenite co-treated with monomethylarsonic acid co-treated with Cacodylic Acid] results in increased expression of ZMAT4 mRNA (PMID 34876320)

Effects on cell and tissue processes:
- sodium arsenite affects 2-oxoglutarate metabolic process, in Embryo, Mammalian, Liver (PMID 38359550)
- sodium arsenite affects 2-oxoglutarate metabolic process, in Embryo, Mammalian, Cell Line (PMID 38359550)
- sodium arsenite results in decreased acylglycerol homeostasis, in Serum (PMID 31532247)
- [sodium arsenite results in decreased acylglycerol homeostasis] which results in increased abundance of Glycerides, in Serum (PMID 31532247)
- [sodium arsenite results in increased abundance of Arsenic] which results in increased adipose tissue development, in Adipose Tissue, White (PMID 32045263)
- sodium arsenite results in decreased ADP biosynthetic process, in Embryo, Mammalian, Liver (PMID 38359550)
- sodium arsenite results in decreased adult locomotory behavior (PMID 25610880)
- [sodium arsenite results in increased abundance of Arsenic] which results in decreased aerobic respiration, in Body Regions (PMID 32045263)
- Betaine inhibits the reaction [sodium arsenite results in increased alkaline phosphatase activity], in Serum (PMID 36087182)
- Catechin inhibits the reaction [sodium arsenite results in increased alkaline phosphatase activity], in Serum (PMID 39182636)
- ferulic acid inhibits the reaction [sodium arsenite results in increased alkaline phosphatase activity], in Serum (PMID 37393015)
- sodium arsenite results in increased alkaline phosphatase activity, in Serum (PMID 36087182, 37393015, 39182636)
- sodium arsenite affects androgen metabolic process, in Serum (PMID 32991915)
- [sodium arsenite affects androgen metabolic process] which results in decreased abundance of Androgens, in Serum (PMID 32991915)
- sodium arsenite results in decreased anisotropic cell growth, in Embryonic Structures, Cerebral Cortex, Neurons, Cells, Cultured (PMID 23694735)
- sodium arsenite results in decreased antioxidant activity, in Embryo, Mammalian, Brain, Neural Tube (PMID 38387523)
- Catechin inhibits the reaction [sodium arsenite results in increased apoptotic chromosome condensation], in Liver (PMID 39182636)
- Dietary Fats promotes the reaction [sodium arsenite results in increased apoptotic chromosome condensation], in Liver, Cell Nucleus (PMID 30302732)
- salvin inhibits the reaction [sodium arsenite results in increased apoptotic chromosome condensation], in Liver (PMID 35202923)
- sodium arsenite promotes the reaction [Dietary Fats results in increased apoptotic chromosome condensation], in Liver, Cell Nucleus (PMID 30302732)
- sodium arsenite results in increased apoptotic chromosome condensation, in Liver, Cell Nucleus (PMID 30302732)
- sodium arsenite results in increased apoptotic chromosome condensation, in Liver (PMID 35202923, 39182636)
- Plant Extracts inhibits the reaction [sodium arsenite results in increased apoptotic nuclear changes], in Hepatocytes (PMID 27723467)
- sodium arsenite results in increased apoptotic nuclear changes, in Hepatocytes (PMID 27723467)
- Folic Acid inhibits the reaction [sodium arsenite results in increased apoptotic process], in Cerebellum (PMID 39720976)
- [GCLM co-treated with GCLC] inhibits the reaction [sodium arsenite results in increased apoptotic process], in Cell Line, Tumor, Liver (PMID 20006689)
- [[lead chloride results in increased abundance of Lead] co-treated with [sodium arsenite results in increased abundance of Arsenic]] results in increased apoptotic process, in Hippocampus, Neurons, Cell Line (PMID 32179164)
- [methylmercuric chloride co-treated with [sodium arsenite results in increased abundance of Arsenic]] results in increased apoptotic process, in Hippocampus, Neurons, Cell Line (PMID 32179164)
- salvin inhibits the reaction [sodium arsenite results in increased apoptotic process], in Hepatocytes, Cells, Cultured (PMID 29854073)
- salvin inhibits the reaction [sodium arsenite results in increased apoptotic process], in Liver (PMID 29854073)
- sodium arsenite promotes the reaction [Sulfur Dioxide results in increased apoptotic process], in Testis (PMID 30195209)
- [sodium arsenite results in increased abundance of Arsenic] promotes the reaction [[Sodium Fluoride results in increased abundance of Fluorides] which results in increased apoptotic process], in Leydig Cells, Cell Line (PMID 35714946)
- [sodium arsenite results in increased abundance of Arsenic] promotes the reaction [[Sodium Fluoride results in increased abundance of Fluorides] which results in increased apoptotic process], in Sertoli Cells, Cell Line (PMID 35714946)
- [sodium arsenite results in increased abundance of Arsenic] which results in increased apoptotic process, in Leydig Cells, Cell Line (PMID 35714946)
- [sodium arsenite results in increased abundance of Arsenic] which results in increased apoptotic process, in Sertoli Cells, Cell Line (PMID 35714946)
- sodium arsenite results in increased apoptotic process, in Cell Line, Tumor, Liver (PMID 20006689)
- sodium arsenite results in increased apoptotic process, in Epithelial Cells, Cells, Cultured (PMID 20336670)
- sodium arsenite results in increased apoptotic process, in Testis (PMID 30195209, 30278210)
- sodium arsenite results in increased apoptotic process, in Hepatocytes, Cells, Cultured (PMID 29854073)
- sodium arsenite results in increased apoptotic process, in Liver (PMID 29854073)
- sodium arsenite results in increased apoptotic process, in Cerebellum (PMID 39720976)
- [Sodium Fluoride results in increased abundance of Fluorides] promotes the reaction [[sodium arsenite results in increased abundance of Arsenic] which results in increased apoptotic process], in Leydig Cells, Cell Line (PMID 35714946)
- Sulfur Dioxide promotes the reaction [sodium arsenite results in increased apoptotic process], in Testis (PMID 30195209)
- sodium arsenite affects arachidonic acid metabolic process, in Brain (PMID 25065748)
- [sodium arsenite affects arachidonic acid metabolic process] which results in decreased abundance of 18-hydroxy-5,8,11,14-eicosatetraenoic acid, in Brain (PMID 25065748)
- [sodium arsenite affects arachidonic acid metabolic process] which results in decreased abundance of 20-hydroxy-5,8,11,14-eicosatetraenoic acid, in Brain (PMID 25065748)
- [sodium arsenite affects arachidonic acid metabolic process] which results in decreased abundance of Arachidonic Acid, in Brain (PMID 25065748)
- [sodium arsenite affects arachidonic acid metabolic process] which results in increased abundance of 5,6-epoxy-8,11,14-eicosatrienoic acid, in Brain (PMID 25065748)
- salvin inhibits the reaction [sodium arsenite results in increased ATP biosynthetic process], in Liver (PMID 29854073)
- sodium arsenite results in increased ATP biosynthetic process, in Liver (PMID 29854073)
- Estrogens promotes the reaction [sodium arsenite results in increased autophagosome assembly], in Kidney, Cell Line (PMID 26631322)
- sodium arsenite results in increased autophagosome assembly, in Kidney, Cell Line (PMID 26631322)
- sodium arsenite results in increased autophagy, in Aorta, Thoracic, Endothelium (PMID 38101599)
- [sodium arsenite results in increased abundance of Arsenic] which results in decreased behavioral response to pain, in Foot (PMID 33739591)
- [NFE2L2 protein affects the susceptibility to sodium arsenite] which affects bone resorption, in Femur (PMID 30742845)
- sodium arsenite results in decreased C-5 methylation of cytosine, in Fetus, Liver (PMID 32068019)
- sodium arsenite affects cAMP metabolic process, in Connective Tissue Cells, Cell Line (PMID 8836877)
- Tetradecanoylphorbol Acetate inhibits the reaction [sodium arsenite affects cAMP metabolic process], in Connective Tissue Cells, Cell Line (PMID 8836877)
- sodium arsenite affects canonical glycolysis, in Liver (PMID 26151952)
- NFE2L2 protein affects the reaction [[sodium arsenite results in increased carbohydrate metabolic process] which results in increased abundance of Dihydroxyacetone Phosphate], in Liver (PMID 33933676)
- NFE2L2 protein affects the reaction [[sodium arsenite results in increased carbohydrate metabolic process] which results in increased abundance of Fructose], in Liver (PMID 33933676)
- NFE2L2 protein affects the reaction [[sodium arsenite results in increased carbohydrate metabolic process] which results in increased abundance of fructose-6-phosphate], in Liver (PMID 33933676)
- NFE2L2 protein affects the reaction [[sodium arsenite results in increased carbohydrate metabolic process] which results in increased abundance of Glucose], in Liver (PMID 33933676)
- NFE2L2 protein affects the reaction [[sodium arsenite results in increased carbohydrate metabolic process] which results in increased abundance of Lactic Acid], in Liver (PMID 33933676)
- NFE2L2 protein affects the reaction [[sodium arsenite results in increased carbohydrate metabolic process] which results in increased abundance of Maltose], in Liver (PMID 33933676)
- NFE2L2 protein affects the reaction [[sodium arsenite results in increased carbohydrate metabolic process] which results in increased abundance of maltotriose], in Liver (PMID 33933676)
- NFE2L2 protein affects the reaction [[sodium arsenite results in increased carbohydrate metabolic process] which results in increased abundance of Ribose], in Liver (PMID 33933676)
- NFE2L2 protein affects the reaction [[sodium arsenite results in increased carbohydrate metabolic process] which results in increased abundance of sedoheptulose], in Liver (PMID 33933676)
- sodium arsenite results in increased carbohydrate metabolic process, in Liver (PMID 33933676)
- [sodium arsenite results in increased carbohydrate metabolic process] which results in increased abundance of Dihydroxyacetone Phosphate, in Liver (PMID 33933676)
- [sodium arsenite results in increased carbohydrate metabolic process] which results in increased abundance of Fructose, in Liver (PMID 33933676)
- [sodium arsenite results in increased carbohydrate metabolic process] which results in increased abundance of fructose-1,6-diphosphate, in Liver (PMID 33933676)
- [sodium arsenite results in increased carbohydrate metabolic process] which results in increased abundance of fructose-6-phosphate, in Liver (PMID 33933676)
- [sodium arsenite results in increased carbohydrate metabolic process] which results in increased abundance of Glucose, in Liver (PMID 33933676)
- [sodium arsenite results in increased carbohydrate metabolic process] which results in increased abundance of glucose-1,6-bisphosphate, in Liver (PMID 33933676)
- [sodium arsenite results in increased carbohydrate metabolic process] which results in increased abundance of Lactic Acid, in Liver (PMID 33933676)
- [sodium arsenite results in increased carbohydrate metabolic process] which results in increased abundance of Maltose, in Liver (PMID 33933676)
- [sodium arsenite results in increased carbohydrate metabolic process] which results in increased abundance of maltotriose, in Liver (PMID 33933676)
- [sodium arsenite results in increased carbohydrate metabolic process] which results in increased abundance of Mannose, in Liver (PMID 33933676)
- [sodium arsenite results in increased carbohydrate metabolic process] which results in increased abundance of N(6)-carboxymethyllysine, in Liver (PMID 33933676)
- [sodium arsenite results in increased carbohydrate metabolic process] which results in increased abundance of Ribose, in Liver (PMID 33933676)
- [sodium arsenite results in increased carbohydrate metabolic process] which results in increased abundance of sedoheptulose, in Liver (PMID 33933676)
- [sodium arsenite results in increased carbohydrate metabolic process] which results in increased abundance of sedoheptulose 7-phosphate, in Liver (PMID 33933676)
- SQSTM1 protein affects the reaction [[sodium arsenite results in increased carbohydrate metabolic process] which results in increased abundance of Dihydroxyacetone Phosphate], in Liver (PMID 33933676)
- SQSTM1 protein affects the reaction [[sodium arsenite results in increased carbohydrate metabolic process] which results in increased abundance of Fructose], in Liver (PMID 33933676)
- SQSTM1 protein affects the reaction [[sodium arsenite results in increased carbohydrate metabolic process] which results in increased abundance of fructose-1,6-diphosphate], in Liver (PMID 33933676)
- SQSTM1 protein affects the reaction [[sodium arsenite results in increased carbohydrate metabolic process] which results in increased abundance of glucose-1,6-bisphosphate], in Liver (PMID 33933676)
- SQSTM1 protein affects the reaction [[sodium arsenite results in increased carbohydrate metabolic process] which results in increased abundance of Maltose], in Liver (PMID 33933676)
- SQSTM1 protein affects the reaction [[sodium arsenite results in increased carbohydrate metabolic process] which results in increased abundance of maltotriose], in Liver (PMID 33933676)
- sodium arsenite affects carnitine metabolic process, in Blood, Serum (PMID 38906090)
- ferulic acid inhibits the reaction [[sodium arsenite results in increased abundance of Arsenic] which results in decreased catalase activity], in Colon (PMID 38881217)
- ferulic acid inhibits the reaction [[[sodium arsenite results in increased abundance of Arsenic] which results in decreased catalase activity] which results in decreased activity of CAT protein], in Colon (PMID 38881217)
- ferulic acid inhibits the reaction [[[sodium arsenite results in increased abundance of Arsenic] which results in increased detection of oxidative stress] which results in decreased catalase activity], in Colon (PMID 38881217)
- ferulic acid inhibits the reaction [[[[sodium arsenite results in increased abundance of Arsenic] which results in increased detection of oxidative stress] which results in decreased catalase activity] which results in decreased activity of CAT protein], in Colon (PMID 38881217)
- Folic Acid inhibits the reaction [sodium arsenite results in decreased catalase activity], in Cerebellum (PMID 39720976)
- Folic Acid inhibits the reaction [[sodium arsenite results in decreased catalase activity] which results in decreased activity of CAT protein], in Cerebellum (PMID 39720976)
- [sodium arsenite co-treated with Potassium Dichromate co-treated with Phloretin co-treated with biochanin A co-treated with coenzyme Q10] results in increased catalase activity, in Liver (PMID 39177155)
- [[sodium arsenite co-treated with Potassium Dichromate co-treated with Phloretin co-treated with biochanin A co-treated with coenzyme Q10] results in increased catalase activity] which results in increased activity of CAT protein, in Liver (PMID 39177155)
- sodium arsenite results in decreased catalase activity, in Cerebellum (PMID 39720976)
- [sodium arsenite results in decreased catalase activity] which results in decreased activity of CAT protein, in Cerebellum (PMID 39720976)
- [sodium arsenite results in increased abundance of Arsenic] which results in decreased catalase activity, in Colon (PMID 38881217)
- [[sodium arsenite results in increased abundance of Arsenic] which results in decreased catalase activity] which results in decreased activity of CAT protein, in Colon (PMID 38881217)
- [[sodium arsenite results in increased abundance of Arsenic] which results in increased detection of oxidative stress] which results in decreased catalase activity, in Colon (PMID 38881217)
- [[[sodium arsenite results in increased abundance of Arsenic] which results in increased detection of oxidative stress] which results in decreased catalase activity] which results in decreased activity of CAT protein, in Colon (PMID 38881217)
- epigallocatechin gallate inhibits the reaction [sodium arsenite results in increased CD8-positive, alpha-beta cytotoxic T cell differentiation], in Thymus Gland, Thymocytes (PMID 28365685)
- Immune Checkpoint Inhibitors inhibits the reaction [sodium arsenite results in decreased CD8-positive, alpha-beta cytotoxic T cell differentiation], in Lung, T-Lymphocytes (PMID 34166680)
- sodium arsenite results in decreased CD8-positive, alpha-beta cytotoxic T cell differentiation, in Lung, T-Lymphocytes (PMID 34166680)
- sodium arsenite results in increased CD8-positive, alpha-beta cytotoxic T cell differentiation, in Thymus Gland, Thymocytes (PMID 28365685)
- NUDT1 protein affects the reaction [sodium arsenite results in decreased cell-abiotic substrate adhesion], in Embryo, Mammalian, Fibroblasts (PMID 33141059)
- sodium arsenite results in decreased cell-abiotic substrate adhesion, in Embryo, Mammalian, Fibroblasts (PMID 33141059)
- [OGG1 gene mutant form results in increased susceptibility to sodium arsenite] which results in decreased cell adhesion, in Embryo, Mammalian, Fibroblasts (PMID 26438402)
- NUDT1 protein affects the reaction [sodium arsenite results in increased cell chemotaxis], in Embryo, Mammalian, Fibroblasts (PMID 33141059)
- sodium arsenite results in increased cell chemotaxis, in Embryo, Mammalian, Fibroblasts (PMID 33141059)
- sodium arsenite results in decreased cell cycle, in Epithelial Cells, Cells, Cultured (PMID 20336670)
- Folic Acid inhibits the reaction [[sodium arsenite results in increased abundance of Arsenic] which results in increased cell death], in Cerebellum (PMID 39720976)
- sodium arsenite affects cell death, in Embryonic Structures, Cerebral Cortex, Neurons, Cells, Cultured (PMID 23694735)
- [sodium arsenite results in increased abundance of Arsenic] which results in increased cell death, in Cerebellum (PMID 39720976)
- sodium arsenite results in increased cell death, in Embryonic Stem Cells (PMID 22131109)
- sodium arsenite results in increased cell death, in Embryo, Mammalian, Fibroblasts, Cell Line (PMID 22131109)
- sodium arsenite results in increased cell death, in Fetus, Pulmonary Alveoli, Cells, Cultured (PMID 30684567)
- sodium arsenite results in increased cell death, in Embryo, Mammalian, Fibroblasts, Cells, Cultured (PMID 28370166)
